Organisms with evidence: Pseudomonas putida, Hydrogenophaga intermedia
Source: MetaCyc

Reaction steps:
1. oxygen + protocatechuate => 2 H+ + 3-carboxy-cis,cis-muconate (EC 1.13.11.3)
   enzyme: protocatechuate:oxygen 3,4-oxidoreductase [Pseudomonas putida], encoded by pcaH (P00437) + pcaG (P00436); cofactors: Fe3+; inhibited by chloride (competitive), acetate (competitive), fluoride (competitive), iodide (competitive)
   enzyme: protocatechuate 3,4-dioxygenase [Hydrogenophaga intermedia], encoded by pcaG2 (Q93PS1) + pcaH2 (Q93PS2)
2. H+ + 3-carboxy-cis,cis-muconate => (2-carboxy-2,5-dihydro-5-oxofuran-2-yl)-acetate (EC 5.5.1.2)
   enzyme: 3-carboxymuconate cycloisomerase [Pseudomonas putida], encoded by pcaB (P32427); inhibited by potassium chloride (competitive), Co2+, Ni2+, Cu2+
   enzyme: 3-carboxymuconate cycloisomerase [Hydrogenophaga intermedia], encoded by pcaB2 (Q2HNY9)
3. H+ + (2-carboxy-2,5-dihydro-5-oxofuran-2-yl)-acetate => CO2 + (4,5-dihydro-5-oxofuran-2-yl)-acetate (EC 4.1.1.44)
   enzyme: 4-carboxymuconolactone decarboxylase [Pseudomonas putida], encoded by pcaC (P00881)
4. H2O + (4,5-dihydro-5-oxofuran-2-yl)-acetate => H+ + 3-oxoadipate (EC 3.1.1.24)
   enzyme: β-ketoadipate enol-lactone hydrolase [Pseudomonas putida], encoded by pcaD (Q88N36)

Genes (8): pcaH, pcaG, pcaG2, pcaH2, pcaB, pcaB2, pcaC, pcaD

This is the pathway protocatechuate degradation II (ortho-cleavage pathway)

Identifier: PROTOCATECHUATE-ORTHO-CLEAVAGE-PWY
Synonyms: protocatechuate branch of the 3-oxoadipate pathway; protocatechuate branch of the 3-ketoadipate pathway; protocatechuate branch of the β-ketoadipate pathway; protocatechuate degradation via ortho-cleavage; protocatechuate degradation via the β-ketoadipate pathway; protocatechuate 3,4-cleavage
Pathway class: Protocatechuate Degradation
Part of: superpathway of aromatic compound degradation via 3-oxoadipate; toluene degradation III (aerobic) (via p-cresol); superpathway of aerobic toluene degradation; aromatic compounds degradation via beta-ketoadipate
Linked pathways: 3-oxoadipate -> 3-oxoadipate degradation
Expected taxonomic range: Bacteria
